A glycan

Properties:
Mass: 1461.3 (Asn)
Composition: (Gal)1 (GlcNAc)4 (Man)3 (Asn)1

Name of this glycan: (Gal)1 (GlcNAc)4 (Man)3 (Asn)1
KEGG glycan G11022

Cross-references:
CCSD
GlyTouCan: G66937TJ
JCGGDB: JCGG-STR009235
